loxtidine
Mus musculus, Comparative Toxicogenomics Database, MeSH C039993

Loxtidine results in decreased expression of mRNA:
- Areg, Reg1 (PMID 15940630)

Interactions in context:
- [YF 476 co-treated with loxtidine] results in decreased expression of AREG mRNA (PMID 15940630)
- [YF 476 co-treated with loxtidine] results in decreased expression of REG1 mRNA (PMID 15940630)
